One subsystem of OptFlux repository model iOG654, a genome-scale metabolic model of Natronomonas pharaonis: 11 reactions.
The model file names no subsystems; reactions are grouped by the subsystem or pathway that their identifiers have in BiGG, VMH, KEGG or MetaCyc, so a group may be only a fragment of its pathway.

- FAD + H2O -> AMP + FMN + 2 H+ in the intracellular. FAD nucleotidohydrolase, no gene assigned.
- FMN + H2O -> Riboflavin + Orthophosphate in the intracellular. Riboflavin-5-phosphate phosphohydrolase (acid optimum), no gene assigned.
- ATP + Riboflavin -> ADP + FMN + H+ in the intracellular. ATP:riboflavin 5'-phosphotransferase, no gene assigned.
- ATP + FMN -> Pyrophosphate + FAD in the intracellular. ATP:FMN adenylyltransferase, no gene assigned.
- D-Ribulose 5-phosphate -> 3, 4-Dihydroxy-2-butanone 4-phosphate + Formate + H+ in the intracellular. 5.4.99.-, no gene assigned.
- 4-(1-D-Ribitylamino)-5-amino-2,6-dihydroxypyrimidine + 3, 4-Dihydroxy-2-butanone 4-phosphate -> 6,7-Dimethyl-8-(1-D-ribityl)lumazine + Orthophosphate + 2 H2O + H+ in the intracellular. 6,7-Dimethyl-8-(1-D-ribityl)lumazine:6,7-dimethyl-8-(1-D-ribityl), no gene assigned.
- 2 6,7-Dimethyl-8-(1-D-ribityl)lumazine + H+ -> Riboflavin + 4-(1-D-Ribitylamino)-5-amino-2,6-dihydroxypyrimidine in the intracellular. 6,7-Dimethyl-8-(1-D-ribityl)lumazine:6,7-dimethyl-8-(1-D-ribityl), no gene assigned.
- GTP + 3 H2O -> Formate + 2,5-Diamino-6-hydroxy-4-(5'-phosphoribosylamino)-pyrimidine + Pyrophosphate + 3 H+ in the intracellular. GTP 7,8-8,9-dihydrolase (pyrophosphate-forming), no gene assigned.
- 2,5-Diamino-6-hydroxy-4-(5'-phosphoribosylamino)-pyrimidine + H2O -> 5-Amino-6-(5'-phosphoribosylamino)uracil + NH3 in the intracellular. 2,5-Diamino-6-hydroxy-4-(5-phosphoribosylamino)-pyrimidine, no gene assigned.
- 5-Amino-6-(5'-phosphoribosylamino)uracil + NADPH + H+ -> 5-Amino-6-(5'-phosphoribitylamino)uracil + NADP+ in the intracellular. 5-Amino-6-(5-phosphoribitylamino)uracil:NADP+ 1'-oxidoreductase, no gene assigned.
- 5-Amino-6-(5'-phosphoribitylamino)uracil + H2O -> 4-(1-D-Ribitylamino)-5-amino-2,6-dihydroxypyrimidine + Orthophosphate in the intracellular. 3.1.3.-, no gene assigned.

Subsystem: Riboflavin metabolism